# Platelet_alpha_granule_formation
Type: phenotype
Organism: Homo sapiens
Identifier: SIGNOR-PH136

Targets:
1. Platelet_alpha_granule_formation (phenotype) up-regulates VWF (indirect). NBK559062